# MYD88
Organism: Homo sapiens
Identifier: Q99836
Protein name: Myeloid differentiation primary response protein MyD88

Regulation collected from pathway and interaction resources:
1. IRAK4 (Interleukin-1 receptor-associated kinase 4) acts on MYD88 [DIP, HINT, HPRD, InnateDB, IntAct, Lit-BM-17, NetPath, PhosphoPoint, SPIKE, Wang; PMID 20485341, 24316379, 11960013, 12538665, 12860405, 15084582, 17486091, 18221795, 19167362, 20966070, 25502805, 25910212, 26871637, 12150927, 15905496, 31515488, 32296183, 17548806, 22011580, 24735611, 17507369, 16189514]
2. IRAK1 (Interleukin-1 receptor-associated kinase 1) acts on MYD88 [BioGRID, Cui2007, HINT, HPRD, InnateDB, IntAct, Macrophage, NetPath, PhosphoPoint, SPIKE, Wang; PMID 11976320, 16461741, 17920759, 10383454, 12538665, 16024789, 16951367, 17228323, 17276401, 17567694, 17785432, 21179087, 21903422, 26752465, 10854325, 12360211, 9430229, 17145710]
3. TIRAP (Toll/interleukin-1 receptor domain-containing adapter protein) activates MYD88 [BioGRID, Cui2007, DIP, HINT, HPRD, InnateDB, IntAct, Lit-BM-17, SIGNOR, SPIKE, Wang; PMID 28483816, 24316379, 11526399, 11544529, 12888566, 17258210, 17583698, 18221795, 19506249, 20048342, 21334391, 21873236, 33961781, 22673208, 24265315, 25948473, 16410796, 16189514]
4. TLR4 (Toll-like receptor 4) activates MYD88 [BioGRID, Cui2007, HINT, HPRD, InnateDB, IntAct, KEGG, Lit-BM-17, Macrophage, SIGNOR, SPIKE, Wang; PMID 10952994, 12646618, 12888566, 15107846, 15728506, 17126326, 17228323, 17258210, 18221795, 19717524, 20048342, 21829704, 9625770, 11743586, 21911421, 17635639, 22664090]
5. TLR2 (Toll-like receptor 2) activates MYD88 [Cui2007, HINT, HPRD, InnateDB, IntAct, Lit-BM-17, Macrophage, SIGNOR, SPIKE, Wang; PMID 15107846, 16482509, 16893894, 17126326, 19717524, 29990310, 20348427, 22673208, 16293622, 16798732, 22664090, 17145710]
6. IL1R1 (Interleukin-1 receptor type 1) activates MYD88 [HINT, HPRD, InnateDB, KEGG, Macrophage, NetPath, SIGNOR, Wang; PMID 12609980, 12659850, 16286016, 16354686, 19940113, 15866876, 15905496, 9430229, 17507369, 10217414]
7. TLR5 (Toll-like receptor 5) activates MYD88 [Cui2007, HINT, HPRD, InnateDB, KEGG, KEGG-MEDICUS, Lit-BM-17, Macrophage, SPIKE, Wang; PMID 15107846, 16482509, 16644730, 17583698, 20855887, 16410796]
8. TLR9 (Toll-like receptor 9) activates MYD88 [Cui2007, InnateDB, KEGG, KEGG-MEDICUS, Lit-BM-17, Macrophage, SIGNOR, SPIKE, Wang; PMID 15107846, 17417641, 21911421, 12791976, 22664090, 16410796]
9. FADD (FAS-associated death domain protein) inhibits MYD88 [Cui2007, HINT, HPRD, InnateDB, Lit-BM-17, SPIKE, Wang; PMID 10880445, 17785432, 11828002, 21988832, 16189514]
10. IRAK2 (Interleukin-1 receptor-associated kinase-like 2) acts on MYD88 [HINT, HPRD, InnateDB, NetPath, PhosphoPoint, SPIKE, Wang; PMID 10383454, 12659850, 20485341, 9374458, 17145710]
11. IL1RL1 (Interleukin-1 receptor-like 1) activates MYD88 [HPRD, SIGNOR, SPIKE; PMID 15004556, 16286016, 17145710]
12. IRAK3 (Interleukin-1 receptor-associated kinase 3) acts on MYD88 [HINT, HPRD, InnateDB, PhosphoPoint, SPIKE, Wang; PMID 10383454, 12150927, 17145710]
13. TICAM2 (TIR domain-containing adapter molecule 2) activates MYD88 [InnateDB, SPIKE; PMID 22685567, 24265315, 20072711]
14. TLR7 (Toll-like receptor 7) activates MYD88 [Cui2007, HINT, HPRD, InnateDB, KEGG, KEGG-MEDICUS, Macrophage, SPIKE, Wang; PMID 16482509, 12791976, 16410796]
15. SIGIRR (Single Ig IL-1-related receptor) inhibits MYD88 [HINT, InnateDB, Wang; PMID 15866876, 20364327]
16. SYK (Tyrosine-protein kinase SYK) acts on MYD88 [InnateDB, REACH, Sparser; PMID 17228323, 28439271]
17. TLR8 (Toll-like receptor 8) activates MYD88 [Cui2007, HPRD, InnateDB, SPIKE, Wang; PMID 16482509, 19775907]
18. BTK (Tyrosine-protein kinase BTK) acts on MYD88 [HPRD, InnateDB, PhosphoPoint, SPIKE; PMID 12724322]
19. IL1R1+IL1RAP complex activates MYD88 [KEGG-MEDICUS, SPIKE; PMID 12799462]
20. SRC (Proto-oncogene tyrosine-protein kinase Src) activates MYD88 [SIGNOR; PMID 35003083]
21. TLR10 (Toll-like receptor 10) activates MYD88 [Cui2007, HPRD, InnateDB, SPIKE, Wang; PMID 15728506]
22. Signalling regulators without a cited paper, each inhibits MYD88: IL1B [Wang]
23. Signalling regulators without a cited paper, each activates (majority of sources) or inhibits MYD88: IL1RN [KEGG, Wang]
24. Signalling regulators without a cited paper, each activates MYD88: TLR7+TLR8+TLR9 [KEGG-MEDICUS]
25. STAT1 (Signal transducer and activator of transcription 1-alpha/beta) induces transcription of MYD88 [ARACNe-GTEx, ExTRI, KEGG, TFactS, DoRothEA confidence A; PMID 18024894, 7567467]
26. STAT3 (Signal transducer and activator of transcription 3) induces transcription of MYD88 [TFactS, TRRUST, DoRothEA confidence A; PMID 12244150, 7567467]
27. CTCF (Transcriptional repressor CTCF) induces transcription of MYD88 [DoRothEA-A, ORegAnno, PAZAR, DoRothEA confidence A; PMID 22951020]
28. STAT5A (Signal transducer and activator of transcription 5A) induces transcription of MYD88 [ARACNe-GTEx, TFactS, DoRothEA confidence A; PMID 7567467]
29. Transcription factors without a cited paper, each regulates transcription of MYD88: STAT2 [KEGG, ReMap, DoRothEA confidence B]
30. hsa-miR-149 targets the mRNA of MYD88 [miRTarBase; PMID 24375488, 31855318]
31. hsa-miR-155-5p targets the mRNA of MYD88 [miRTarBase, miRecords; PMID 21030878, 20219467]
32. hsa-miR-124-3p targets the mRNA of MYD88 [miRTarBase; PMID 32850781]
33. hsa-miR-146;hsa-miR-146a targets the mRNA of MYD88 [miRTarBase; PMID 36210830]
34. hsa-miR-155* targets the mRNA of MYD88 [miRTarBase; PMID 32031337]
35. hsa-miR-203a-3p targets the mRNA of MYD88 [miRTarBase; PMID 23522925]
36. hsa-miR-21 targets the mRNA of MYD88 [miRTarBase; PMID 23633945]
37. hsa-miR-30a-3p targets the mRNA of MYD88 [miRTarBase; PMID 31958204]
38. hsa-miR-505* targets the mRNA of MYD88 [miRTarBase; PMID 35959879]
39. Small molecules without a cited paper, each acts on MYD88: 135565884, 24821094 [CancerDrugsDB]
40. CHRF acts on MYD88 [ncRDeathDB; PMID 24557880]
41. Phosphorylation at Tyr58 by SRC [SIGNOR; PMID 35003083]
42. Binding partners, no direction known: IL1A [NetPath, Wang; PMID 17507369]; IRF4 [HPRD, InnateDB; PMID 16236719, 18188453, 24670424]; IRF5 [HPRD, InnateDB, Lit-BM-17, Macrophage; PMID 15665823, 17018642, 16236719]; IRF7 [BioGRID, HINT, HPRD, InnateDB, Lit-BM-17; PMID 16484229, 15361868, 17018642, 18924132]; MAL [HINT, InnateDB; PMID 22485159]; MYD88 [DIP, HINT, HPRD, InnateDB, IntAct, Lit-BM-17, NetPath; PMID 24316379, 11544529, 16482509, 17228323, 17258210, 20485341, 20966070, 21325272, 22155231, 25910212, 31930677, 31995744, 9575168, 11909531, 21516116, 21988832, 25416956, 27107012, 29892012, 32296183, 17548806, 17507369, 9374458, 9430229]; SARM1 [HINT, IntAct, Lit-BM-17; PMID 17258210, 26592460]; SIAH1 [BioGRID, InnateDB, Lit-BM-17; PMID 32117091, 21988832]; SMAD3 [InnateDB, Lit-BM-17; PMID 21988832]; SPOP [BioGRID, HINT, HPRD, InnateDB, IntAct, Lit-BM-17, SPIKE; PMID 32365080, 31776466, 33961781, 16189514, 21988832, 28514442, 35512704, 26186194]; STAP2 [HPRD, InnateDB; PMID 16365431]; TLR1 [Cui2007, InnateDB, Wang; PMID 19717524, 22673208]; TLR3 [Cui2007, HPRD, InnateDB, Wang; PMID 12646618]; TLR6 [Cui2007, InnateDB, Wang; PMID 19717524]; TNFRSF13B [InnateDB, IntAct; PMID 20676093]; TOLLIP [Cui2007, Wang]; TXN [InnateDB, IntAct, Lit-BM-17; PMID 21988832]; USP7 [InnateDB, Lit-BM-17; PMID 21988832]

Intercellular roles and location: intracellular, receptor
SIGNOR pathways: COVID-19 Causal Network; EBV infection; IL1 Signaling ; Inflammosome Activation; Innate Immune Response; SARS-CoV INFLAMMATORY RESPONSE; Toll like receptors
NetPath pathways: Advanced glycation end-products (AGE/RAGE); Interleukin-1 (IL-1)